Sex steroid hormones and risk of breast cancer: a two-sample Mendelian randomization study
Sex steroid hormones and risk of breast cancer: a two-sample Mendelian randomization study. Aayah Nounu, et al. Breast Cancer Res. 2022;24:66. PMC9548139, F1

Sex steroid hormone metabolism pathway. Metabolites/hormones are displayed in black text and the enzymes that catalyse the reaction are in blue text. The hormones that are investigated in this analysis are shown in purple boxes. This diagram was adapted from Pott et al. []

Possible Homo sapiens genes, matched automatically to the figure's text: STAR, CYP11A1, CYP17A1, SULT1E1, SULT2A1, CYP21A2, CYP19A1, HSD17B12, CYP11B1, CYP11B2
